Pathway figure: AB toxicity as illustrated for the signaling through the NMDA (N-methyl d-aspartate) receptor (NMDAR)
Paper: Modes of Aβ toxicity in Alzheimer’s disease. Jürgen Götz, et al. Cell Mol Life Sci. 2011 Oct;68(20):3359-3375. PMC3181413, F2

Caption: Modes of Aβ toxicity as illustrated for the signaling through the NMDA (N-methyl d-aspartate) receptor (NMDAR). Tau is perceived as an ‘axonal’ protein, although a fraction of it is present in dendrites. Tau functions in targeting the kinase Fyn to this compartment. Fyn then phosphorylates the NMDAR subunit NR2B, thereby mediating complex formation of NMDARs with the post-synaptic density protein 95 (PSD95). The over-activation of the NMDAR complex (excitotoxicity) results in excessive nitric oxide (NO) levels. This causes down-stream protein misfolding and aggregation, as well as mitochondrial fragmentation. The toxic signaling pathway also involves the release of mitochondrial cytochrome c (Cyt c) and the activation of down-stream caspases as well as the formation of reactive oxygen species (ROS). The excitotoxicity complex mediates Aβ’s toxic functions and subsequent neurodegeneration, a process that depends on the presence of tau. Inset: Components of the mitochondrial respiratory chain itself are targets of Aβ and tau and, together, these toxic entities synergistically impair mitochondrial functions
